MNXR187957: reaction in the MetaNetX namespace

Reaction: 4-nitrotoluene + 2 H(+) + 2 Reduced-ferredoxins + O2 = 2 Oxidized-ferredoxins + 4-nitrobenzyl alcohol + H2O
Mass and charge balanced.

The same reaction in each source database:
- ModelSEED rxn48369: O2 + 2 H+ + 4-Nitrotoluene + 2 Reduced-ferredoxins = H2O + 4-nitrobenzyl alcohol + 2 Oxidized-ferredoxins
